Pathway: lipoteichoic acid biosynthesis
Organism: Abiotrophia defectiva (Streptococcus defectivus)

Class: Cell wall biogenesis

Member: D-alanyl carrier protein, gene dltC, UniProt Q8GR69
  Location: Cytoplasm
  Function: Carrier protein involved in the D-alanylation of lipoteichoic acid (LTA). The loading of thioester-linked D-alanine onto DltC is catalyzed by D-alanine--D-alanyl carrier protein ligase DltA. The DltC-carried D-alanyl group is further transferred to cell membrane phosphatidylglycerol (PG) by forming an ester bond, probably catalyzed by DltD. D-alanylation of LTA plays an important role in modulating the properties of the cell wall in Gram-positive bacteria, influencing the net charge of the cell wall.
  Evidence for the pathway: by sequence model
